MNXR145312: Isomaltulose synthase

Reaction: sucrose = 6-O-alpha-D-glucopyranosyl-beta-D-fructofuranose
Mass and charge balanced.
Compounds:
- sucrose (MNXM1104180; chebi:17992), C12H22O11, charge 0, SMILES OC[C@H]1O[C@@](CO)(O[C@H]2O[C@H](CO)[C@@H](O)[C@H](O)[C@H]2O)[C@@H](O)[C@@H]1O
- 6-O-alpha-D-glucopyranosyl-beta-D-fructofuranose (MNXM731238; chebi:47999), C12H22O11, charge 0, SMILES OC[C@H]1O[C@H](OC[C@H]2O[C@](O)(CO)[C@@H](O)[C@@H]2O)[C@H](O)[C@@H](O)[C@@H]1O
EC numbers: 5.4.99.11 (isomaltulose synthase)

The same reaction in each source database:
- BiGG ISOMS (Isomaltulose synthase): Palatinose C12H22O11 = Sucrose C12H22O11
- KEGG R00810 (sucrose glucosylmutase): Sucrose <=> Palatinose
- KEGG R06217: Sucrose <=> Palatinose
- MetaCyc ISOMALTULOSE-SYNTHASE-RXN: sucrose => palatinose
- Rhea 24032: sucrose = 6-O-alpha-D-glucopyranosyl-D-fructose
- ModelSEED rxn00582 (Sucrose glucosylmutase; R00810; isomaltulose synthase; isomaltulose synthetase; sucrose alpha-glucosyltransferase; sucrose glucosylmutase; trehalulose synthase): Sucrose = Palatinose
